mycocerosic acid synthase
KEGG ortholog K11628
Symbol: mas
EC: 2.3.1.111

Reactions catalysed
- Acyl-CoA + n Methylmalonyl-CoA + 2n NADPH + 2n H+ + Acyl-carrier protein <=> Multi-methyl-branched acyl-[acp] + (n+1) CoA + n CO2 + 2n NADP+ + n H2O (R05189)
- Eicosanoyl-CoA + 4 Methylmalonyl-CoA + 8 NADPH + 8 H+ + Acyl-carrier protein <=> C32-Mycocerosyl-[acp] + 5 CoA + 4 CO2 + 8 NADP+ + 4 H2O (R11450)

Functional classification
- KEGG Orthology (KO) > Brite Hierarchies > Protein families: metabolism > Lipid biosynthesis proteins
- Enzymes > 2. Transferases > 2.3  Acyltransferases > 2.3.1  Transferring groups other than aminoacyl groups > 2.3.1.111  mycocerosate synthase
- Lipid biosynthesis proteins > Polyketide synthase > Modular PKS

Genes in model organisms
- Mycobacterium tuberculosis H37Rv: mas

Cross-references
- COG: COG3321
- GO: 0050111

References
- Mathur M and Kolattukudy PE. Molecular cloning and sequencing of the gene for mycocerosic acid synthase, a novel fatty acid elongating multifunctional enzyme, from Mycobacterium tuberculosis var. bovis Bacillus Calmette-Guerin. J Biol Chem 267:19388-95 (1992) PMID:1527058
